SYNC (Homo sapiens): relations recorded in Comparative Toxicogenomics Database
Pathway Commons computed the links between genes from records about chemicals. Many just mean that two genes share a chemical or a treatment in the cited papers.

SYNC has its expression controlled by INS [PMID 28628672]; NOG [PMID 27188386]; PPARA [PMID 19710929].
SYNC is affected by (-)-epigallocatechin 3-gallate [PMID 22079256]; 3-isobutyl-1-methyl-7H-xanthine [PMID 28628672]; 4,4'-sulfonyldiphenol [PMID 28628672, 34186270]; BKM120 [PMID 36139627]; FR900359 [PMID 37730182]; S-(1,2-dichlorovinyl)-L-cysteine [PMID 35811015]; aflatoxin B1 [PMID 20106945, 22100608, 27153756]; aristolochic acid A [PMID 33212167]; avobenzone [PMID 31016361]; azathioprine [PMID 22623647]; benzo[a]pyrene [PMID 20064835, 20106945, 21632981, 27901495, 32234424]; butanal [PMID 26079696]; calcitriol [PMID 16002434]; chromium(6+) [PMID 30690063]; copper(II) sulfate [PMID 19549813]; cyclosporin A [PMID 25562108, 27989131]; dexamethasone [PMID 28628672]; diazinon [PMID 22964155]; dicrotophos [PMID 28302478]; dorsomorphin [PMID 27188386]; indometacin [PMID 28628672]; lipopolysaccharide [PMID 35811015]; paracetamol [PMID 22230336, 33387578]; pirinixic acid [PMID 19710929]; potassium chromate [PMID 22079256, 22714537].
SYNC is affected by quercetin [PMID 21632981]; sotorasib [PMID 36139627]; sunitinib [PMID 31533062]; temozolomide [PMID 31758290]; trametinib [PMID 36139627]; triadimefon [PMID 26705709]; urethane [PMID 28818685]; valproic acid [PMID 23179753, 25979313, 26272509, 27188386, 28001369, 29154799].